Candidate Homo sapiens genes, from OCR of the figure and alias matching: PGR, ESR1, COL6A1, AR, BCL2, SMAD3, SMAD4, PIK3R1, FOXO3, PDPK1, CDKN1B, JAK2, PRKCB, CTNNB1, TSC2, GSK3A, WWTR1, SERPINE1, RICTOR, GSK3B, AKT2, AKT3, AKT1, MTOR, RELA, PRKCA, YBX1, RPS6, RPS6KA1, BAD, BRAF, PTPN11, SHC1, SRC, STAT3, NRAS, RPS6KB1, ERBB2, MAPK3, MAPK14, MAPK8, MAPK1, ERBB3, RAF1, NRG1, JUN, YWHAB, ETS1, CCND1, LCK, MAPK9, PRKAA1, ACACA, ACACB, FOXM1, CCNB1
Candidate Mus musculus genes, from OCR of the figure and alias matching: Pgr, Esr1, Col6a1, Ar, Bcl2, Smad3, Smad4, Pik3r1, Foxo3, Pdpk1, Cdkn1b, Jak2, Prkcb, Ctnnb1, Tsc2, Gsk3a, Wwtr1, Serpine1, Rictor, Gsk3b, Akt2, Akt3, Akt1, Mtor, Rela, Prkca, Ybx1, Rps6, Rps6ka1, Bad, Braf, Ptpn11, Shc1, Src, Stat3, Nras, Rps6kb1, Erbb2, Mapk3, Mapk14, Mapk8, Mapk1, Erbb3, Raf1, Nrg1, Jun, Ywhab, Ets1, Ccnd1, Lck, Mapk9, Prkaa1, Acaca, Acacb, Foxm1, Ccnb1

Caption: Recurrent results for TCGA RPPA datasetsRelations that are identified with correlation-based analysis in at least 15 cancer types are shown, where faintest color indicates 15 and boldest color indicates 30. Please note that the bold node borders are repurposed in the graph notation to display recurrence rate.
Paper: Causal interactions from proteomic profiles: Molecular data meet pathway knowledge. Özgün Babur, et al. Patterns (N Y). 2021 Jun 11;2(6):100257. PMC8212145, F5
Pathway figure: Causal interactions from proteomic profiles: Molecular data meet pathway knowledge
